Regulatory Role of Sphingosine-1-Phosphate and C16:0 Ceramide, in Immunogenic Cell Death of Colon Cancer Cells Induced by Bak/Bax-Activation
Regulatory Role of Sphingosine-1-Phosphate and C16:0 Ceramide, in Immunogenic Cell Death of Colon Cancer Cells Induced by Bak/Bax-Activation. Jeremy A. Hengst, et al. Cancers (Basel). 2022 Nov;14(21):5182. PMC9657779, F10

Proposed Model for S1P-mediated pro-survival/anti-ICD signaling. According to our results, ER membrane localized Bak/Bax activation occurs upstream of Caspase 8 activation within the “canonical” ICD pathway. ABT/AZD at high concentrations can directly induce ER lumenal Ca2+ depletion and activate Caspase 8 leading to ectoCRT exposure and ICD. At lower, non-cytotoxic concentrations of ABT/AZD, ER membrane localized Bak/Bax induced Caspase 8 activation is counter-balanced by Bak/Bax induced activation of IRE1α kinase activity. IRE1α phosphorylates SphK1 at Ser225 to enhance its catalytic activity above basal levels. SphK1, localized to the cytosolic face of the ER membrane, interacts with TRAF2 and produces S1P locally to activate TRAF2 K63 ubiquitin ligase activity to polyubiquitinate c-FLIP. K63-Ub c-FLIP serves as the substrate for M1 linear ubiquitination, by LUBAC, which stabilizes c-FLIP and inhibits Caspase 8 activity. Thus, induction of ectoCRT dimerization, cell surface exposure and ICD are inhibited. Inhibition of SphK1 activity using SKIs such as PF-543 (among others) blocks S1P production and TRAF2 activation leading to c-FLIP degradation/depletion. Caspase 8 auto-activates leading to ectoCRT dimerization/exposure and ICD.

Candidate Homo sapiens genes, from OCR of the figure and alias matching: BAX, SPHK1, TRAF2
Candidate Mus musculus genes, from OCR of the figure and alias matching: Bax, Sphk1, Traf2
